Organism: Mus musculus

Receptors in cell-cell communication lists:
- Ager (Advanced glycation end product-specific receptor): listed by CellTalkDB, ConnectomeDB2025, NicheNet v1, Yuzwa 2016; inferred from the human pair; predicted; PMID 15644117, 7592757
- Sdc1 (Syndecan-1): listed by Cain 2020, ConnectomeDB2025, OmniPath ligrecextra, Skelly 2018; inferred from the human pair; PMID 1369684
- Thbd (Thrombomodulin): listed by Cain 2020, CellTalkDB, OmniPath ligrecextra, Skelly 2018; PMID 15841214
- Tlr4 (Toll-like receptor 4): listed by CellTalkDB, ConnectomeDB2025, NicheNet v1, OmniPath ligrecextra; inferred from the human pair; predicted; stimulation; PMID 29567318, 20348922, 20547845, 20067962, 16267105, 23519706
- Ly96 (Lymphocyte antigen 96): listed by CellTalkDB, ConnectomeDB2025, NicheNet v1; inferred from the human pair; predicted; PMID 25559892
- Tlr2 (Toll-like receptor 2): listed by CellTalkDB, ConnectomeDB2025, NicheNet v1; predicted; PMID 20192808, 29567318, 29957254, 19143470
- Ar (Androgen receptor): listed by NicheNet v1, Yuzwa 2016; predicted
- Cxcr4 (C-X-C chemokine receptor type 4): listed by CellTalkDB, ConnectomeDB2025; inferred from the human pair; PMID 23207101, 22370717
- Havcr2 (Hepatitis A virus cellular receptor 2 homolog): listed by CellTalkDB, ConnectomeDB2025; PMID 22842346
- Itgav (Integrin alpha-V): listed by CellTalkDB, ConnectomeDB2025; inferred from the human pair; PMID 20826760
- Itgb3 (Integrin beta-3): listed by CellTalkDB, ConnectomeDB2025; inferred from the human pair; PMID 20826760
- Pgr (Progesterone receptor): listed by NicheNet v1, Yuzwa 2016; predicted
- Ptprz1 (Receptor-type tyrosine-protein phosphatase zeta): listed by NicheNet v1, Yuzwa 2016; predicted
- Tlr1 (Toll-like receptor 1): listed by CellTalkDB, NicheNet v1; predicted; PMID 19264983
- Tlr9 (Toll-like receptor 9): listed by CellTalkDB, NicheNet v1; predicted; PMID 24267232
- Agtrap (Type-1 angiotensin II receptor-associated protein): listed by NicheNet v1; predicted
- Fas (Tumor necrosis factor receptor superfamily member 6): listed by NicheNet v1; predicted
- Itga4 (Integrin alpha-4): listed by NicheNet v1; predicted
- Itgam (Integrin alpha-M): listed by CellTalkDB; PMID 17133598
- Lrp1 (Prolow-density lipoprotein receptor-related protein 1): listed by ConnectomeDB2025; inferred from the human pair; PMID 36028175
- Nr3c1 (Glucocorticoid receptor): listed by Yuzwa 2016
- Ntrk1 (High affinity nerve growth factor receptor): listed by NicheNet v1; predicted
- Scara5 (Scavenger receptor class A member 5): listed by ConnectomeDB2025; inferred from the human pair; PMID 27647835
- Trem1 (Triggering receptor expressed on myeloid cells 1): listed by ConnectomeDB2025; inferred from the human pair; PMID 38203798

Ligand: Hmgb1
Protein name: High mobility group protein B1